MNXR120993: chloroacetanilide N-alkylformylase

Reaction: N-(2,6-diethylphenyl)-2-chloroacetamide + methyl formate + 2 an oxidized ferredoxin [iron-sulfur] cluster + H2O = 2 a reduced ferredoxin [iron-sulfur] cluster + 2 H(+) + alachlor + O2
Mass and charge balanced.
EC numbers: 1.14.15.23 (chloroacetanilide N-alkylformylase)

The same reaction in each source database:
- MetaCyc RXN-17548: alachlor + dioxygen + 2 a reduced ferredoxin [iron-sulfur] cluster + 2 H+ => 2-chloro-N-(2,6-diethylphenyl)acetamide + methyl formate + 2 an oxidized ferredoxin [iron-sulfur] cluster + H2O
